7-methylbenzo(a)pyrene
Danio rerio, Comparative Toxicogenomics Database, MeSH C032121

Effects on cell and tissue processes:
- [7-methylbenzo(a)pyrene affects embryo development] which affects hatching, in Embryo, Nonmammalian (PMID 35033653)
